Tryparedoxin (Saccharomyces cerevisiae): relations recorded in KEGG
These relations were computed from reaction records, so a cited paper may support only one of the underlying steps.

Tryparedoxin is used to produce 2'-deoxyribonucleoside diphosphate; Tryparedoxin disulfide.
Tryparedoxin reacts with ribonucleoside diphosphate.